vatalanib
Danio rerio, Comparative Toxicogenomics Database, MeSH C404768

Effects on cell and tissue processes:
- danhong inhibits the reaction [vatalanib results in decreased angiogenesis], in Embryo, Nonmammalian, Blood Vessels (PMID 37086871)
- Qilong inhibits the reaction [vatalanib results in decreased angiogenesis], in Embryo, Nonmammalian, Blood Vessels (PMID 37086871)
- vatalanib results in decreased angiogenesis, in Embryo, Nonmammalian, Blood Vessels (PMID 37086871)
- danhong inhibits the reaction [vatalanib results in decreased blood vessel development], in Embryo, Nonmammalian, Blood Vessels (PMID 37086871)
- Qilong inhibits the reaction [vatalanib results in decreased blood vessel development], in Embryo, Nonmammalian, Blood Vessels (PMID 37086871)
- vatalanib results in decreased blood vessel development, in Blood Vessels (PMID 27288846)
- vatalanib results in decreased blood vessel development, in Embryo, Nonmammalian, Blood Vessels (PMID 37086871)
- vatalanib affects embryonic eye morphogenesis, in Embryo, Nonmammalian, Eye (PMID 38129683)
- vatalanib affects head morphogenesis, in Embryo, Nonmammalian, Head (PMID 38129683)
- vatalanib affects notochord morphogenesis, in Embryo, Nonmammalian, Notochord (PMID 38129683)
- vatalanib affects otolith morphogenesis, in Embryo, Nonmammalian, Ear (PMID 38129683)
- vatalanib affects pericardium morphogenesis, in Embryo, Nonmammalian, Pericardium (PMID 38129683)
- vatalanib results in decreased sprouting angiogenesis, in Embryo, Nonmammalian, Aorta, Blood Vessels (PMID 38129683)
